MetaCyc pathway: ellagic acid degradation to urolithins

8 reactions in ModelSEED biochemistry, ordered through shared intermediates.

1. rxn44629 | unnamed reaction | H2O + Ellagic acid <=> 3,4,8,9,10-pentahydroxy-6-oxobenzo[c]chromene-1-carboxylate
2. rxn45846 | unnamed reaction | H+ + 3,4,8,9,10-pentahydroxy-6-oxobenzo[c]chromene-1-carboxylate <=> CO2 + urolithin M5
3. rxn44572 | unnamed reaction | Donor-H2 + urolithin M5 <=> H2O + Acceptor + 3,8,9,10-tetrahydroxy-urolithin
4. rxn48014 | unnamed reaction | Donor-H2 + 3,8,9,10-tetrahydroxy-urolithin <=> H2O + Acceptor + 3,8,9-trihydroxy-urolithin
5. rxn43411 | unnamed reaction | Donor-H2 + 3,8,9-trihydroxy-urolithin <=> H2O + Acceptor + 3,8-dihydroxy-urolithin
6. rxn40923 | unnamed reaction | Donor-H2 + 3,8-dihydroxy-urolithin <=> H2O + Acceptor + 3-hydroxy-urolithin
7. rxn41071 | unnamed reaction | Donor-H2 + 3,9-dihydroxy-urolithin <=> H2O + Acceptor + 3-hydroxy-urolithin
8. rxn45739 | unnamed reaction | Donor-H2 + 3,8,9-trihydroxy-urolithin <=> H2O + Acceptor + 3,9-dihydroxy-urolithin

Classes: Aromatic Compound Degradation; Degradation/Utilization/Assimilation